Organism: Arabidopsis thaliana
Source: AraCyc PMN 17

Steps:
1. a 7,8-dihydrofolate + NADPH + H+ => a tetrahydrofolate + NADP+ (EC 1.5.1.3)
   enzyme: Bifunctional dihydrofolate reductase-thymidylate synthase 2, encoded by AT4G34570
   enzyme: dihydrofolate reductase, encoded by AT2G21550, AT4G24380, AT2G16370
   follows step 3
2. L-serine + a tetrahydrofolate <=> glycine + a 5,10-methylenetetrahydrofolate + H2O (EC 2.1.2.1)
   enzyme: serine hydroxymethyltransferase, encoded by AT4G37930; evidence: PMID 16661733, 15659103, 2201683, 1536856, 8480361, 15888445. Note: A mutant of the serine hydroxymethyltransferase (originally called stm [PMID 16661733] and later renamed shmt1 [PMID 15659103] and shm1 [PMID 10806255]) has been reported in Arabidopsis [PMID 16661733] and later mapped to AT4G37930. Several potential homologs of this enzyme are reported for Arabidopsis (see Gene-Reaction schematic below). Serine hydroxymethyltransferase (SHMT) catalyzes the reversible conversion of 5,10-methylene-tetrahydrofolate and glycine to form serine and tetrahydrofolate. It was demonstrated that this enzyme possesses a second catalytic activity converting 5,10-methenyl-tetrahydrofolate to 5-formyl-tetrahydrofolate in the presence of glycine as shown for isolated SHMT from rabbit liver and E. coli [PMID 2201683] [PMID 1536856]. The SHMT prefers polyglutamylated substrates (Km = 40 uM) to monoglutamylated substrates (140 uM). This enzyme is thought to be the main catalyst for 5-formyl-tetrahydrofolate (5-CHO-THF) formation in plants as well but a spontaneous hydrolysis of 5,10-methenyl-tetrahydrofolate to 5-CHO-THF may also occur [PMID 11087421, 15888445]. The role of 5-CHO-THF in the C1-metabolism still remains to be solved. 5-CHO-THF is the most stable natural folate and the only one that does not serve as a cofactor in one-carbon metabolism. Instead, 5-CHO-THF is a potent inhibitor of SHMT and most other folatedependent enzymes in vitro and thought to be regulated by 5-formyltetrahydrofolate cycloligase during photorespiration [PMID 8480361] [PMID 15888445].
   enzyme: glycine hydroxymethyltransferase, encoded by AT4G13930, AT1G22020, AT1G36370, AT5G26780, AT4G13890, AT4G32520
   enzyme: serine hydroxymethyltransferase, gene not recorded; located in mitochondrion; evidence: PMID 2201683, 1536856, 11087421, 8480361, 15888445. Note: A mutant of the serine hydroxymethyltransferase has been reported in Arabidopsis and later mapped to AT4G37930, but several potential homologs of this enzyme are reported for Arabidopsis (see Gene-Reaction schematic below). Serine hydroxymethyltransferase (SHMT) catalyzes the reversible conversion of 5,10-methylene-tetrahydrofolate and glycine to form serine and tetrahydrofolate. It was demonstrated that this enzyme possesses a second catalytic activity converting 5,10-methenyl-tetrahydrofolate to 5-formyl-tetrahydrofolate in the presence of glycine as shown for isolated SHMT from rabbit liver and E. coli [PMID 2201683] [PMID 1536856]. The SHMT prefers polyglutamylated substrates (Km = 40 uM) to monoglutamylated substrates (140 uM). This enzyme is thought to be the main catalyst for 5-formyl-tetrahydrofolate (5-CHO-THF) formation in plants as well but a spontaneous hydrolysis of 5,10-methenyl-tetrahydrofolate to 5-CHO-THF may also occur [PMID 11087421]. The role of 5-CHO-THF in the C1-metabolism still remains to be solved. 5-CHO-THF is the most stable natural folate and the only one that does not serve as a cofactor in one-carbon metabolism. Instead, 5-CHO-THF is a potent inhibitor of SHMT and most other folatedependent enzymes in vitro and thought to be regulated by 5-formyltetrahydrofolate cycloligase during photorespiration [PMID 8480361] [PMID 15888445].
3. a 5,10-methylenetetrahydrofolate + dUMP => dTMP + a 7,8-dihydrofolate (EC 2.1.1.45)
   enzyme: thymidylate synthase, encoded by AT4G34570, AT2G21550, AT2G16370

Genes (11): THY-2, AT2G21550, AT4G24380, THY-1, SHM1, SHM4, SHM6, SHM7, SHM2, EDA36, SHM3

This is the pathway dTMP de novo biosynthesis (mitochondrial)

Identifier: PWY66-385
Pathway class: Nucleoside and Nucleotide Biosynthesis
References: PMID 9148948, 21876188, 14519855, 3341383, 9096386

Summary:
General Background Cellular dTTP levels need to be tightly controlled for efficient DNA replication in the cell nucleus and mitochondria [PMID 9148948]. An imbalance of cellular dTTP results in the incorporation of uracil into DNA which can cause instability in the nuclear genome and mitochondrial dysfunction [PMID 21876188]. The nucleus has been shown to possess both a salvage (pyrimidine deoxyribonucleosides salvage) and a de novo (pyrimidine deoxyribonucleotides de novo biosynthesis I) pathway for dTTP synthesis via dTMP. The salvage pathway also occurs in the mitchondria [PMID 14519855]. However, dTTP requirements for mitochondrial DNA replication cannot be sustained by the salvage pathway alone. Studies to elucidate how mitochondria maintained their dTTP levels led to the discovery of a novel de novo dTMP biosynthetic pathway unique to mitochondria [PMID 21876188]. About this Pathway Two of the enzymes in this pathway, thymidylate synthase and serine hydroxymethyltransferase (SHMT2) were known to be localized to the mitochondria in mammalian cells. The third enzyme dihydrofolate reductase-like protein 1 was initially considered to be a pseudogene [PMID 3341383]. It was later revealed as a fully functional isozyme of dihydrofolate reductase, unique to mitochondria [PMID 21876188]. Folates like tetrahydrofolate and tetrahydrofolate glutamate are essential cofactors for the pathway. They mediate the one carbon transfers necessary for the synthesis of dTMP. They are also required for purines, methionine and glycine biosynthesis [PMID 14519855]. Folate deficiency is associated with increased uracil misincorporation into DNA [PMID 9096386].
